Reaction: (9Z,11E,14Z)-(13S)-Hydroperoxyoctadeca-(9,11,14)-trienoate <-> H2O + (9Z)-(13S)-12,13-Epoxyoctadeca-9,11-dienoate (SABIO-RK)